Reaction: Phosphatidyl-N-Dimethylethanolamine + S-adenosyl-L-methionine = S-adenosyl-L-homocysteine + phosphatidylcholine(1+)
Mass and charge balanced.
Compounds:
- Phosphatidyl-N-Dimethylethanolamine (MNXM1089019; biggM:M02758), C9H16NO8P*2, charge 0, SMILES [*]C(=O)OCC(COP(=O)(O)OCCN(C)C)OC([*])=O
- S-adenosyl-L-methionine (MNXM1363767; chebi:59789), C15H23N6O5S, charge 1, SMILES C[S+](CC[C@H]([NH3+])C(=O)[O-])C[C@H]1O[C@@H](N2C=NC3=C2N=CN=C3N)[C@H](O)[C@@H]1O
- S-adenosyl-L-homocysteine (MNXM1102167; chebi:57856), C14H20N6O5S, charge 0, SMILES NC1=NC=NC2=C1N=CN2[C@@H]1O[C@H](CSCC[C@H]([NH3+])C(=O)[O-])[C@@H](O)[C@H]1O
- phosphatidylcholine(1+) (MNXM726687; chebi:49183), C10H19NO8P*2, charge 1, SMILES [*]C(=O)OCC(COP(=O)(O)OCC[N+](C)(C)C)OC([*])=O

The same reaction in each source database:
- BiGG: S-Adenosyl-L-homocysteine + Phosphatidylcholine (homo sapiens) = S-Adenosyl-L-methionine + Phosphatidyl-N-Dimethylethanolamine

Names: S-Adenosyl-L-Methionine:Phosphatidyl-N-Dimethylethanolamine N-Methyltransferase

Source identifiers: BiGG HMR_0657
MetaNetX MNXR158367
